C20-C25 archaetidylinositol (cpd23432) in ModelSEED biochemistry

formula C54H90O11P, charge -1, mass 946.0; SMILES CC(C)=CCC/C(C)=C/CC/C(C)=C/CC/C(C)=C/CC/C(C)=C/COC[C@@H](COP(=O)([O-])O[C@@H]1[C@H](O)[C@H](O)[C@@H](O)[C@H](O)[C@H]1O)OC/C=C(\C)CC/C=C(\C)CC/C=C(\C)CCC=C(C)C; InChIKey DRFUADABOVAILU-OPGLVZKVSA-M

Synonyms: 2-O-geranylgeranyl-3-O-geranylfarnesyl-sn-glycero-1-phospho-1'-myo-inositol; unsaturated C20-C25 archaetidylinositol

MetaCyc CPD-12455

Formed in:
- H2O [inside] + ATP [inside] + C20-C25 archaetidylinositol [inside] => ADP [inside] + Phosphate [inside] + H+ [inside] + C20-C25 archaetidylinositol [outside] (rxn18196, EC 3.6.3.1)